TMEM63C
Organism: Homo sapiens
Identifier: Q9P1W3
Protein name: Osmosensitive cation channel TMEM63C

Regulation collected from pathway and interaction resources:
- hsa-miR-564 targets the mRNA of TMEM63C [miRTarBase; PMID 33080601]

Intercellular roles and location: cell surface, intracellular, ion channel, plasma membrane, transmembrane, transporter